imetit
Phodopus sungorus, Comparative Toxicogenomics Database, MeSH C077430

Imetit binds to protein:
- HRH3 (PMID 19339875)
